Transport, extracellular in Homo sapiens (part 1 of 11)
Subsystem of Recon 2, a genome-scale metabolic model of Homo sapiens, version 2.04. It holds 1550 reactions and 255 genes.

- H2O [cytosol] + 1-methylnicotinamide [cytosol] + ATP [cytosol] → 1-methylnicotinamide [extracellular space] + ADP [cytosol] + H+ [cytosol] + phosphate [cytosol]. N1-Methylnicotinamide transport, no gene assigned. IT based on information in Bender, 2003, 2nd Ed., Nutritional Biochemistry of the Vitamins, p. 206
- 24R,25-Dihyoxyvitamin D2 [cytosol] → 24R,25-Dihyoxyvitamin D2 [extracellular space]. 24,25-Dihydroxyvitamin D2 transport from cytoplasm, no gene assigned.
- (24R)-24,25-dihydroxycalciol [cytosol] → (24R)-24,25-dihydroxycalciol [extracellular space]. 24,25-Dihydroxyvitamin D3 transport from cytoplasm, no gene assigned.
- 2-hydroxy-4-nitrophenolate [extracellular space] ⇌ 2-hydroxy-4-nitrophenolate [cytosol]. xenobiotic transport, no gene assigned. unknown mechanism, related cyp P450 metabolism reactions NJ. Steriods transported by free diffusion
- 2-methylcitrate(3-) [cytosol] ⇌ 2-methylcitrate(3-) [extracellular space]. 2-methylcitrate transport via diffusion, no gene assigned. PMID 426765.
- 3,4-Dihydroxyphenylethyleneglycol [cytosol] ⇌ 3,4-Dihydroxyphenylethyleneglycol [extracellular space]. 3,4-Dihydroxyphenylethyleneglycol transport (diffusion), no gene assigned. PMID 7473774.
- L-dopa [extracellular space] ⇌ L-dopa [cytosol]. 3,4-Dihydroxy-L-phenylalanine transport, encoded by SLC16A10. PMID 11827462.
- (S)-3-aminoisobutyric acid [cytosol] → (S)-3-aminoisobutyric acid [extracellular space]. 3-amino-isobutyrate transport, no gene assigned.
- 3-Methylimidazoleacetic acid [cytosol] ⇌ 3-Methylimidazoleacetic acid [extracellular space]. 3MLDA extracellular transport via diffusion, no gene assigned. PMID 11411609.
- 4 hydroxy debrisoquine [extracellular space] ⇌ 4 hydroxy debrisoquine [cytosol]. xenobiotic transport, no gene assigned. unknown mechanism, related cyp P450 metabolism reactions NJ
- 4-methylpentanal [cytosol] ⇌ 4-methylpentanal [extracellular space]. 4-methylpentanal transport, no gene assigned. PMID 8428987.
- 4 hydroxy tolbutamide [extracellular space] ⇌ 4 hydroxy tolbutamide [cytosol]. xenobiotic transport, no gene assigned. unknown mechanism, related cyp P450 metabolism reactions NJ
- 4-Nitrophenyl sulfate [extracellular space] ⇌ 4-Nitrophenyl sulfate [cytosol]. xenobiotic transport, no gene assigned. PMID 9344226. unknown mechanism, related cyp P450 metabolism reactions NJ. Biochemical, Rat
- 4-nitrophenolate [extracellular space] ⇌ 4-nitrophenolate [cytosol]. xenobiotic transport, no gene assigned. PMID 8385949, 9219629. unknown mechanism, related cyp P450 metabolism reactions NJ. Physiological, Rat
- H2O [cytosol] + ATP [cytosol] + 4-pyridoxate [cytosol] → ADP [cytosol] + H+ [cytosol] + phosphate [cytosol] + 4-pyridoxate [extracellular space]. 4-Pyridoxal secretion, no gene assigned. PMID 6380540. IT Reaction correct??? (active transport)
- H2O [cytosol] + ATP [cytosol] + 5alpha-Dihydrotestosterone glucuronide [cytosol] → ADP [cytosol] + H+ [cytosol] + phosphate [cytosol] + 5alpha-Dihydrotestosterone glucuronide [extracellular space]. glucuronidated compound transport, encoded by ABCC1. presumed MDR transporter NJ. Physiological
- 5alpha-Dihydrotestosterone sulfate [cytosol] ⇌ 5alpha-Dihydrotestosterone sulfate [extracellular space]. sulfonated testosterone transport, no gene assigned. unknown mechanism - presumed excretion of sulfonated testosterone NJ
- 17beta-hydroxy-5alpha-androstan-3-one [extracellular space] ⇌ 17beta-hydroxy-5alpha-androstan-3-one [cytosol]. 5 alpha dihydrotesterone transport, no gene assigned. PMID 12770731. specific mechanism not known, proton dependence for trans-mit transport has been suggested, however directionality and stoichiometry has not yet been elucidated. see PMID: 12770731 and others NJ
- H2O [cytosol] + 5-formyltetrahydrofolate(2-) [extracellular space] ⇌ 5-formyltetrahydrofolate(2-) [cytosol] + H2O [extracellular space]. 5-formyltetrahydrofolate transport via anion exchange, encoded by (SLC19A1) or (SLC19A1). PMID 11375437, 14770311.
- 5 hydroxy omeprazole [extracellular space] ⇌ 5 hydroxy omeprazole [cytosol]. xenobiotic transport, no gene assigned. unknown mechanism, related cyp P450 metabolism reactions NJ
- H2O [cytosol] + ATP [cytosol] + 5-hydroxy-L-tryptophan [cytosol] → ADP [cytosol] + H+ [cytosol] + phosphate [cytosol] + 5-hydroxy-L-tryptophan [extracellular space]. 5-hydroxy-L-tryptophan secretion via secretory vesicle (ATP driven), encoded by (SLC18A1) or (SLC18A2). PMID 12827358, 15383652. SAB This reaction represents the ATP driven secretion of 5htrp from the cell.  It leaves out the vesicle because that is not a compartment.  ATP:H ratio is assumed as 1:3 for vacuolar ATPase and substrate:h ratio is 1:2.  This gives a 3:2 ratio for substrate:ATP
- 6 beta hydroxy testosterone [cytosol] ⇌ 6 beta hydroxy testosterone [extracellular space]. hydroxylated testosterone transport, no gene assigned. unknown mechanism, inactivated testosterone needs to be exported NJ
- L-arabinitol [cytosol] → L-arabinitol [extracellular space]. L-arabinitol transport via passive diffusion, no gene assigned. PMID 15234337.
- acetaldehyde [extracellular space] ⇌ acetaldehyde [cytosol]. acetaldehyde reversible transport, no gene assigned.
- Acetyl-CoA [cytosol] ⇌ Acetyl-CoA [Golgi apparatus]. acetyl-coa transport, encoded by SLC33A1. PMID 12739170. transport between cytosol and Golgi/ER presumed presumed facilitated transport, but unknown co-substrates, see PMID: 12739170, Hirabayashi et al NJ
- H+ [extracellular space] + Acetone [extracellular space] ⇌ H+ [cytosol] + Acetone [cytosol]. acetone transport via proton symport, encoded by (SLC16A1) or (SLC16A3) or (SLC16A7). PMID 10510291, 11101640, 12739169, 7835905, 8476015, 9425115, 9508842, 9649795, 9786900, 9824713.
- Type IIIA glycolipid [extracellular space] ⇌ Type IIIA glycolipid [cytosol]. blood group intracellular transport, no gene assigned. unknown mechanism, however these blood groups need to make it to the extracellular surface of cells NJ
- Type IIIAb [extracellular space] ⇌ Type IIIAb [cytosol]. blood group intracellular transport, no gene assigned. unknown mechanism, however these blood groups need to make it to the extracellular surface of cells NJ
- sialyl (1,3) sialyl (2,6) galactosylgloboside [cytosol] ⇌ sialyl (1,3) sialyl (2,6) galactosylgloboside [extracellular space]. acn13acngalgbside hs transport, no gene assigned. PMID 8206147. unknown mechanism for transport - intracellular transport occurs, most details are unknown - see for example Varki glycobiology text or numerous reviews (PMID: 8206147) - extracellular transport is also made available since metabolites can get to outer plasma membrane NJ
- sialyl (2,3) sialyl (2,6) galactosylgloboside [cytosol] ⇌ sialyl (2,3) sialyl (2,6) galactosylgloboside [extracellular space]. acn23acngalgbside transport, no gene assigned. PMID 8206147. unknown mechanism for transport - intracellular transport occurs, most details are unknown - see for example Varki glycobiology text or numerous reviews (PMID: 8206147) - extracellular transport is also made available since metabolites can get to outer plasma membrane NJ
- 3',8'-LD1 [extracellular space] ⇌ 3',8'-LD1 [cytosol]. blood group intracellular transport, no gene assigned. unknown mechanism, however these blood groups need to make it to the extracellular surface of cells NJ
- disialyl galactosylgloboside [cytosol] ⇌ disialyl galactosylgloboside [extracellular space]. acnacngalgbside hs transport, no gene assigned. PMID 8206147. unknown mechanism for transport - intracellular transport occurs, most details are unknown - see for example Varki glycobiology text or numerous reviews (PMID: 8206147) - extracellular transport is also made available since metabolites can get to outer plasma membrane NJ
- VI3NeuAc-nLc6Cer [extracellular space] ⇌ VI3NeuAc-nLc6Cer [cytosol]. blood group intracellular transport, no gene assigned. unknown mechanism, however these blood groups need to make it to the extracellular surface of cells NJ
- Adenine [extracellular space] ⇌ Adenine [cytosol]. adenine reversible transport, cytosol, encoded by SLC29A2. PMID 12006583, 12838422.
- Adenosine [extracellular space] ⇌ Adenosine [cytosol]. adenosine facilated transport in cytosol, encoded by (SLC29A2) or (SLC29A1). PMID 10722669, 12838422.
- Sodium [extracellular space] + Adenosine [extracellular space] → Sodium [cytosol] + Adenosine [cytosol]. adenosine transport (Na/Adn cotransport), encoded by (SLC28A1) or (SLC28A1) or (SLC28A3) or (SLC28A2). PMID 12856181.
- ADPribose [extracellular space] → ADPribose [cytosol]. ADPribose transport, encoded by CD38. PMID 8394137.
- H2O [cytosol] + ATP [cytosol] + Adrenaline [cytosol] → ADP [cytosol] + H+ [cytosol] + phosphate [cytosol] + Adrenaline [extracellular space]. Adrenaline secretion via secretory vesicle (ATP driven), encoded by (SLC18A1) or (SLC18A2). PMID 12827358, 15383652. SAB This reaction represents the ATP driven secretion of adrnl from the cell.  It leaves out the vesicle because that is not a compartment.  ATP:H ratio is assumed as 1:3 for vacuolar ATPase and substrate:h ratio is 1:2.  This gives a 3:2 ratio for substrate:ATP
- aflatoxin B1 [extracellular space] ⇌ aflatoxin B1 [cytosol]. xenobiotic transport, no gene assigned. unknown mechanism, related cyp P450 metabolism reactions NJ
- H2O [cytosol] + ATP [cytosol] + 3alpha-hydroxy-5beta-androstan-17-one 3-glucosiduronic acid [cytosol] → ADP [cytosol] + H+ [cytosol] + phosphate [cytosol] + 3alpha-hydroxy-5beta-androstan-17-one 3-glucosiduronic acid [extracellular space]. glucuronidated compound transport, encoded by ABCC1. for MDR transport NJ
- 1-alkyl 2-lysoglycerol 3-phosphocholine [extracellular space] ⇌ 1-alkyl 2-lysoglycerol 3-phosphocholine [cytosol]. 1-alkyl 2-acylglycerol 3-phosphocholine transport (EC 4.1.1.21), no gene assigned. PMID 2004782, 2253271, 8106516.
- aldosterone [cytosol] ⇌ aldosterone [extracellular space]. aldosterone transport, no gene assigned. specific mechanism not known NJ
- H2O [cytosol] + ATP [cytosol] + androsterone 3-glucosiduronic acid [cytosol] → ADP [cytosol] + H+ [cytosol] + phosphate [cytosol] + androsterone 3-glucosiduronic acid [extracellular space]. glucuronidated compound transport, encoded by ABCC1. for MDR transport mechanism NJ
- androsterone [extracellular space] ⇌ androsterone [cytosol]. androsterone transport, no gene assigned. PMID 12770731. specific mechanism not known, proton dependence for trans-mit transport has been suggested, however directionality and stoichiometry has not yet been elucidated. see PMID: 12770731 and others NJ
- antipyrine [extracellular space] ⇌ antipyrine [cytosol]. xenobiotic transport, no gene assigned. unknown mechanism, related cyp P450 metabolism reactions NJ
- alpha-pinene oxide [extracellular space] ⇌ alpha-pinene oxide [cytosol]. xenobiotic transport, no gene assigned. unknown mechanism, xenobiotic transport (original and metabolized) NJ
- (+)-alpha-pinene [extracellular space] ⇌ (+)-alpha-pinene [cytosol]. xenobiotic transport, no gene assigned. unknown mechanism, xenobiotic transport (original and metabolized) NJ
- (20S)-20-hydroxypregn-4-en-3-one [extracellular space] ⇌ (20S)-20-hydroxypregn-4-en-3-one [cytosol]. hydroxyprogesterone transport, no gene assigned. unknown mechanism NJ
- Aquacob(III)alamin [extracellular space] → Aquacob(III)alamin [cytosol]. Aquacob(III)alamin uptake, no gene assigned. PMID 14633777. IT Cobalamin is normally bound to a transcobalami (I-III). Uptake is normally via endocytoces (via lysosome). It is thought that the accobal is release from lysosome in unbounded form but references  are contradictory.
- L-arabinose [extracellular space] ⇌ L-arabinose [cytosol]. L-arabinoase extracellular transport, no gene assigned. PMID 12359133, 15234337, 2167807.
- L-ascorbate [extracellular space] ⇌ L-ascorbate [cytosol]. L-ascorbate transport via facilitated diffusion, no gene assigned. PMID 15705056, 3715892.
- Sodium [extracellular space] + L-ascorbate [extracellular space] ⇌ Sodium [cytosol] + L-ascorbate [cytosol]. L-ascorbate transport via proton symport, encoded by (SLC23A2) or (SLC23A1) or (SLC23A2) or (SLC23A1). PMID 10471399, 10556483, 10556521, 10631088, 15705056.
- alpha-tocotrienol [extracellular space] → alpha-tocotrienol [cytosol]. alpha-tocotrienol (Vit. E) transport, no gene assigned.
- beta-tocopherol [extracellular space] → beta-tocopherol [cytosol]. beta-Tocopherol (Vit. E) transport, no gene assigned.
- benzoate [extracellular space] ⇌ benzoate [cytosol]. benzoate transport (diffusion), no gene assigned.
- H2O [cytosol] + ATP [cytosol] + 3',5'-cyclic AMP(1-) [cytosol] → ADP [cytosol] + H+ [cytosol] + phosphate [cytosol] + 3',5'-cyclic AMP(1-) [extracellular space]. cAMP transport (ATP-dependent), encoded by ABCC4 or ABCC5 or ABCC5 or ABCC11. PMID 11447229, 12637526, 12835412, 14507663, 15631998.
- beta-carotene [extracellular space] ⇌ beta-carotene [cytosol]. beta-carotene transport via diffusion, no gene assigned. PMID 1503811.
- (-)-trans-carveol [extracellular space] ⇌ (-)-trans-carveol [cytosol]. xenobiotic transport, no gene assigned. unknown mechanism, xenobiotic transport (original and metabolized) NJ
- Calcitroic acid (D3) [cytosol] → Calcitroic acid (D3) [extracellular space]. Calcitroic acid transport from cytosol, no gene assigned.
- 2 H+ [extracellular space] + L-cysteinylglycine [extracellular space] → 2 H+ [cytosol] + L-cysteinylglycine [cytosol]. Cys-Gly transport in via proton symport, encoded by SLC15A2. PMID 12905028.
- H2O [cytosol] + ATP [cytosol] + 3',5'-cyclic GMP(1-) [cytosol] → ADP [cytosol] + H+ [cytosol] + phosphate [cytosol] + 3',5'-cyclic GMP(1-) [extracellular space]. cGMP transport (ATP-dependent), encoded by ABCC4 or ABCC5 or ABCC5 or ABCC11. PMID 11447229, 12637526, 12835412, 14507663, 15631998.
- Sodium [extracellular space] + Choline [extracellular space] ⇌ Sodium [cytosol] + Choline [cytosol]. choline, sodium cotransport, encoded by SLC5A7. PMID 11027560, 11068039, 12675135.
- Choline [extracellular space] ⇌ Choline [cytosol]. Choline uniport, encoded by (SLC22A2) or (SLC22A5) or (SLC22A2). PMID 12883891. SAB electrogenic, Na indepdendent & rev
- 2 Sodium [extracellular space] + Citrate [extracellular space] ⇌ 2 Sodium [cytosol] + Citrate [cytosol]. citrate transport via sodium symport, encoded by SLC13A2. PMID 8946005, 8967342.
- H+ [extracellular space] + Citrate [extracellular space] ⇌ H+ [cytosol] + Citrate [cytosol]. Active transport, no gene assigned. PMID 10049700, 10574970, 11389679, 11557028, 11564694, 12824232, 12930836, 14574404, 16288981, 911815.
- 4 Sodium [extracellular space] + Citrate [extracellular space] ⇌ 4 Sodium [cytosol] + Citrate [cytosol]. citrate transport via sodium symport, encoded by SLC13A5. PMID 12177002, 12445824.
- clupanodonic acid [extracellular space] ⇌ clupanodonic acid [cytosol]. fatty acid transport via diffusion, no gene assigned. PMID 11788354, 12864740.
- CO2 [extracellular space] ⇌ CO2 [cytosol]. CO2 transporter via diffusion, no gene assigned. tv renamed from CO2TPr to CO2t NCD
- carbon monoxide [cytosol] ⇌ carbon monoxide [extracellular space]. CO transporter via diffusion, no gene assigned.
- Coumarin; 2H-1-Benzopyran-2-one [extracellular space] ⇌ Coumarin; 2H-1-Benzopyran-2-one [cytosol]. xenobiotic transport, no gene assigned. unknown mechanism, related cyp P450 metabolism reactions NJ
- ceramide 1-phosphate(2-) [cytosol] ⇌ ceramide 1-phosphate(2-) [extracellular space]. crmp hs transport, no gene assigned. PMID 15585321. unknown mechanism for transport, may be vesicular/caveolar/other ... intracellular transport and extracellular export mechanisms must exist - see for example: PMID: 15585321 NJ
- cortisol [extracellular space] ⇌ cortisol [cytosol]. cortisol transport, no gene assigned.
- corticosterone [extracellular space] ⇌ corticosterone [cytosol]. corticosterone  transport, no gene assigned.
- cytosine [extracellular space] ⇌ cytosine [cytosol]. cytosine transport via facilated diffusion, encoded by SLC29A2. PMID 12006583, 12838422.
- chondroitin sulfate A (GalNAc4S-GlcA) proteoglycan [Golgi apparatus] → chondroitin sulfate A (GalNAc4S-GlcA) proteoglycan [extracellular space]. chondroitin sulfate A transport, golgi to extracellular, no gene assigned.
- chondroitin sulfate B / dermatan sulfate (IdoA2S-GalNAc4S) proteoglycan [Golgi apparatus] → chondroitin sulfate B / dermatan sulfate (IdoA2S-GalNAc4S) proteoglycan [extracellular space]. chondroitin sulfate B transport, golgi to extracellular, no gene assigned.
- chondroitin sulfate C (GalNAc6S-GlcA) proteoglycan [Golgi apparatus] → chondroitin sulfate C (GalNAc6S-GlcA) proteoglycan [extracellular space]. chondroitin sulfate C transport, golgi to extracellular, no gene assigned.
- chondroitin sulfate D (GlcNAc6S-GlcA2S) proteoglycan [Golgi apparatus] → chondroitin sulfate D (GlcNAc6S-GlcA2S) proteoglycan [extracellular space]. chondroitin sulfate D transport, golgi to extracellular, no gene assigned.
- chondroitin sulfate E (GalNAc4,6diS-GlcA) proteoglycan [Golgi apparatus] → chondroitin sulfate E (GalNAc4,6diS-GlcA) proteoglycan [extracellular space]. chondroitin sulfate E transport, golgi to extracellular, no gene assigned.
- hydrogen cyanide [extracellular space] ⇌ hydrogen cyanide [cytosol]. Cyanide transport via diffusion (extracellular to cytosol), no gene assigned. assumed to be readily diffusible  MM
- Cytidine [extracellular space] ⇌ Cytidine [cytosol]. cytidine facilated transport in cytosol, encoded by (SLC29A2) or (SLC29A1). PMID 10722669, 12838422.
- Sodium [extracellular space] + Cytidine [extracellular space] → Sodium [cytosol] + Cytidine [cytosol]. cytidine transport in via sodium symport, encoded by (SLC28A1) or (SLC28A1) or (SLC28A3). PMID 12856181.
- D-3-Amino-isobutanoate [cytosol] → D-3-Amino-isobutanoate [extracellular space]. D-3-amino-isobutyrate transport, no gene assigned.
- 2-deoxyadenosine [extracellular space] ⇌ 2-deoxyadenosine [cytosol]. deoxyadenosine transport via diffusion, encoded by SLC29A2. PMID 10899995.
- diglyceride [extracellular space] ⇌ diglyceride [cytosol]. diacylglycerol transport (EC 2.7.1.107), no gene assigned.
- docosa-4,7,10,13,16-pentaenoic acid [extracellular space] ⇌ docosa-4,7,10,13,16-pentaenoic acid [cytosol]. fatty acid transport via diffusion, no gene assigned. PMID 11788354, 12864740.
- Deoxycytidine [extracellular space] ⇌ Deoxycytidine [cytosol]. deoxycytidine transport via diffusion, encoded by SLC29A2. PMID 10899995.
- Debrisoquine c [extracellular space] ⇌ Debrisoquine c [cytosol]. debrisoquine uniport, encoded by (SLC22A2) or (SLC22A2). PMID 12827517, 12883891, 9187257. electrogenic, Na indepdendent & rev NJ
- Deoxyguanosine [extracellular space] ⇌ Deoxyguanosine [cytosol]. deoyguanosine transport via diffusion, encoded by SLC29A2. PMID 10899995.
- dehydroascorbide(1-) [extracellular space] ⇌ dehydroascorbide(1-) [cytosol]. dehydroascorbate transport (uniport), encoded by (SLC2A3) or (SLC2A1) or (SLC2A4). PMID 10421229, 12750891, 15705056, 2656669, 3170580, 8504756, 9230074.
- 3beta-hydroxyandrost-5-en-17-one 3-sulfate(1-) [endoplasmic reticulum] ⇌ 3beta-hydroxyandrost-5-en-17-one 3-sulfate(1-) [cytosol]. dheas intracellular transport, no gene assigned. specific mechanism not known NJ
- Bicarbonate [cytosol] + 3beta-hydroxyandrost-5-en-17-one 3-sulfate(1-) [extracellular space] ⇌ Bicarbonate [extracellular space] + 3beta-hydroxyandrost-5-en-17-one 3-sulfate(1-) [cytosol]. dehydroepiandrosterone sulfate transport via bicarbonate countertransport, encoded by (SLCO2B1) or (SLCO1A2) or (SLCO1B3) or (SLCO1B1). PMID 12507753, 9007731, 9334206.
- 3beta-hydroxyandrost-5-en-17-one 3-sulfate(1-) [extracellular space] ⇌ 3beta-hydroxyandrost-5-en-17-one 3-sulfate(1-) [cytosol]. Organic anion transporter 5 Utilized transport, encoded by SLC22A10. PMID 11023036, 12739169, 12856180, 12883891, 1554704, 18021224, 4553030, 793184, 8725559, 8781017.
- 2 Bicarbonate [extracellular space] + Sodium [extracellular space] ⇌ 2 Bicarbonate [cytosol] + Sodium [cytosol]. bicarbonate transport (Na/HCO3 1:2 cotransport), encoded by (SLC4A5) or (SLC4A4) or (SLC4A5) or (SLC4A5) or (SLC4A5). PMID 14722772.
- Bicarbonate [cytosol] + bis(beta-glucosyluronate)bilirubin [extracellular space] ⇌ Bicarbonate [extracellular space] + bis(beta-glucosyluronate)bilirubin [cytosol]. bilirubin beta-diglucuronide transport via bicarbonate countertransport, encoded by SLCO1B1. PMID 10358072, 12507753, 9334206.
- H2O [cytosol] + ATP [cytosol] + bis(beta-glucosyluronate)bilirubin [cytosol] → ADP [cytosol] + H+ [cytosol] + phosphate [cytosol] + bis(beta-glucosyluronate)bilirubin [extracellular space]. bilirubin beta-diglucuronide transport MDR, encoded by (ABCC1) or (ABCC2) or (ABCC3).
- Bicarbonate [cytosol] + bis(beta-glucosyluronate)bilirubin [extracellular space] + Reduced glutathione [cytosol] ⇌ Bicarbonate [extracellular space] + bis(beta-glucosyluronate)bilirubin [cytosol] + Reduced glutathione [extracellular space]. Resistance-Nodulation-Cell Division (RND) TCDB:2.A.60.1.5, encoded by SLCO1B1. PMID 11076394, 11076396, 14579113.
- bis(beta-glucosyluronate)bilirubin [extracellular space] ⇌ bis(beta-glucosyluronate)bilirubin [cytosol]. Organic anion transporter 5 Utilized transport, encoded by SLC22A10. PMID 11023036, 12739169, 12856180, 12883891, 1554704, 18021224, 4553030, 793184, 8725559, 8781017.
- Bicarbonate [cytosol] + Cholate [extracellular space] + Reduced glutathione [cytosol] ⇌ Bicarbonate [extracellular space] + Cholate [cytosol] + Reduced glutathione [extracellular space]. Resistance-Nodulation-Cell Division (RND) TCDB:2.A.60.1.14, encoded by SLCO1A2. PMID 11076394, 11076396, 14579113.
- Bicarbonate [cytosol] + Cholate [extracellular space] ⇌ Bicarbonate [extracellular space] + Cholate [cytosol]. cholate transport via bicarbonate countertransport, encoded by (SLCO1A2) or (SLCO1B1). PMID 12507753, 9007731, 9334206.
- H2O [cytosol] + ATP [cytosol] + Cholate [cytosol] → ADP [cytosol] + H+ [cytosol] + phosphate [cytosol] + Cholate [extracellular space]. ABC bile acid transporter, encoded by (ABCC3) or (ABCB11) or (ABCC3) or (ABCC3). PMID 9738950, 9806540, 9813153. for bile acid secretion into bile NJ
- 2 Sodium [extracellular space] + Cholate [extracellular space] → 2 Sodium [cytosol] + Cholate [cytosol]. cholate transport via sodium cotransport, encoded by (SLC10A1) or (SLC10A2). PMID 12851823, 7592981, 8132774, 9109432. electrogenic uptake NJ
- Bicarbonate [cytosol] + Cholate [extracellular space] + glutathionyl-leuc4 [cytosol] → Bicarbonate [extracellular space] + Cholate [cytosol] + glutathionyl-leuc4 [extracellular space]. Resistance-Nodulation-Cell Division (RND) TCDB:2.A.60.1.14, encoded by SLCO1A2. PMID 11076394, 11076396, 14579113. Closed in the default model.
- Bicarbonate [extracellular space] + histamium [cytosol] + glutathionyl-leuc4 [extracellular space] → Bicarbonate [cytosol] + histamium [extracellular space] + glutathionyl-leuc4 [cytosol]. Resistance-Nodulation-Cell Division (RND) TCDB:2.A.60.1.14, encoded by SLCO1A2. PMID 14579113. Closed in the default model.
- H2O [cytosol] + ATP [cytosol] + glutathionyl-leuc4 [cytosol] → ADP [cytosol] + 2 H+ [cytosol] + phosphate [cytosol] + glutathionyl-leuc4 [extracellular space]. ATP-binding Cassette (ABC) TCDB:3.A.1.208.15, encoded by ABCC5. PMID 16858612. Closed in the default model.
- Bicarbonate [extracellular space] + Norepinephrine [cytosol] + glutathionyl-leuc4 [extracellular space] → Bicarbonate [cytosol] + Norepinephrine [extracellular space] + glutathionyl-leuc4 [cytosol]. Resistance-Nodulation-Cell Division (RND) TCDB:2.A.60.1.14, encoded by SLCO1A2. PMID 14579113. Closed in the default model.
- Bicarbonate [cytosol] + glycocholate [extracellular space] + glutathionyl-leuc4 [cytosol] → Bicarbonate [extracellular space] + glycocholate [cytosol] + glutathionyl-leuc4 [extracellular space]. Resistance-Nodulation-Cell Division (RND) TCDB:2.A.60.1.14, encoded by SLCO1A2. PMID 11076394, 11076396, 14579113. Closed in the default model.
- Bicarbonate [extracellular space] + serotonin(1+) [cytosol] + glutathionyl-leuc4 [extracellular space] → Bicarbonate [cytosol] + serotonin(1+) [extracellular space] + glutathionyl-leuc4 [cytosol]. Resistance-Nodulation-Cell Division (RND) TCDB:2.A.60.1.14, encoded by SLCO1A2. PMID 14579113. Closed in the default model.
- Bicarbonate [cytosol] + chenodeoxycholate [extracellular space] + glutathionyl-leuc4 [cytosol] → Bicarbonate [extracellular space] + chenodeoxycholate [cytosol] + glutathionyl-leuc4 [extracellular space]. Resistance-Nodulation-Cell Division (RND) TCDB:2.A.60.1.14, encoded by SLCO1A2. PMID 11076394, 11076396, 14579113. Closed in the default model.
- H2O [cytosol] + ATP [cytosol] + chenodeoxycholate [cytosol] → ADP [cytosol] + H+ [cytosol] + phosphate [cytosol] + chenodeoxycholate [extracellular space]. ATP-binding Cassette (ABC) TCDB:3.A.1.208.2, encoded by ABCC2. PMID 14716480, 15209530, 15297262.
- 2 Sodium [extracellular space] + chenodeoxycholate [extracellular space] → 2 Sodium [cytosol] + chenodeoxycholate [cytosol]. Glycoside-Pentoside-Hexuronide (GPH):Cation Symporter TCDB:2.A.28.1.1, encoded by SLC10A1. PMID 11076396, 11819755, 17404808, 6384004.
- Bicarbonate [cytosol] + chenodeoxycholate [extracellular space] + S-glutathionyl-2-4-dinitrobenzene [cytosol] → Bicarbonate [extracellular space] + chenodeoxycholate [cytosol] + S-glutathionyl-2-4-dinitrobenzene [extracellular space]. Resistance-Nodulation-Cell Division (RND) TCDB:2.A.60.1.14, encoded by SLCO1A2. PMID 11076394, 11076396, 14579113. Closed in the default model.
- Bicarbonate [extracellular space] + histamium [cytosol] + S-glutathionyl-2-4-dinitrobenzene [extracellular space] → Bicarbonate [cytosol] + histamium [extracellular space] + S-glutathionyl-2-4-dinitrobenzene [cytosol]. Resistance-Nodulation-Cell Division (RND) TCDB:2.A.60.1.14, encoded by SLCO1A2. PMID 14579113. Closed in the default model.
- H2O [cytosol] + ATP [cytosol] + S-glutathionyl-2-4-dinitrobenzene [cytosol] → ADP [cytosol] + 2 H+ [cytosol] + phosphate [cytosol] + S-glutathionyl-2-4-dinitrobenzene [extracellular space]. ATP-binding Cassette (ABC) TCDB:3.A.1.208.15, encoded by ABCC5. PMID 16858612. Closed in the default model.
- Bicarbonate [extracellular space] + Norepinephrine [cytosol] + S-glutathionyl-2-4-dinitrobenzene [extracellular space] → Bicarbonate [cytosol] + Norepinephrine [extracellular space] + S-glutathionyl-2-4-dinitrobenzene [cytosol]. Resistance-Nodulation-Cell Division (RND) TCDB:2.A.60.1.14, encoded by SLCO1A2. PMID 14579113. Closed in the default model.
- Bicarbonate [cytosol] + Cholate [extracellular space] + S-glutathionyl-2-4-dinitrobenzene [cytosol] → Bicarbonate [extracellular space] + Cholate [cytosol] + S-glutathionyl-2-4-dinitrobenzene [extracellular space]. Resistance-Nodulation-Cell Division (RND) TCDB:2.A.60.1.14, encoded by SLCO1A2. PMID 11076394, 11076396, 14579113. Closed in the default model.
- Bicarbonate [extracellular space] + serotonin(1+) [cytosol] + S-glutathionyl-2-4-dinitrobenzene [extracellular space] → Bicarbonate [cytosol] + serotonin(1+) [extracellular space] + S-glutathionyl-2-4-dinitrobenzene [cytosol]. Resistance-Nodulation-Cell Division (RND) TCDB:2.A.60.1.14, encoded by SLCO1A2. PMID 14579113. Closed in the default model.
- Bicarbonate [cytosol] + glycocholate [extracellular space] + S-glutathionyl-2-4-dinitrobenzene [cytosol] → Bicarbonate [extracellular space] + glycocholate [cytosol] + S-glutathionyl-2-4-dinitrobenzene [extracellular space]. Resistance-Nodulation-Cell Division (RND) TCDB:2.A.60.1.14, encoded by SLCO1A2. PMID 11076394, 11076396, 14579113. Closed in the default model.
- Bicarbonate [extracellular space] + acetylcholine [cytosol] + S-glutathionyl-2-4-dinitrobenzene [extracellular space] → Bicarbonate [cytosol] + acetylcholine [extracellular space] + S-glutathionyl-2-4-dinitrobenzene [cytosol]. Resistance-Nodulation-Cell Division (RND) TCDB:2.A.60.1.14, encoded by SLCO1A2. PMID 14579113. Closed in the default model.
- Bicarbonate [cytosol] + taurocholate [extracellular space] + S-glutathionyl-2-4-dinitrobenzene [cytosol] → Bicarbonate [extracellular space] + taurocholate [cytosol] + S-glutathionyl-2-4-dinitrobenzene [extracellular space]. Resistance-Nodulation-Cell Division (RND) TCDB:2.A.60.1.14, encoded by SLCO1A2. PMID 11076394, 11076396, 14579113. Closed in the default model.
- Bicarbonate [extracellular space] + dopaminium(1+) [cytosol] + S-glutathionyl-2-4-dinitrobenzene [extracellular space] → Bicarbonate [cytosol] + dopaminium(1+) [extracellular space] + S-glutathionyl-2-4-dinitrobenzene [cytosol]. Resistance-Nodulation-Cell Division (RND) TCDB:2.A.60.1.14, encoded by SLCO1A2. PMID 14579113. Closed in the default model.
- Bicarbonate [cytosol] + taurochenodeoxycholate [extracellular space] + S-glutathionyl-2-4-dinitrobenzene [cytosol] → Bicarbonate [extracellular space] + taurochenodeoxycholate [cytosol] + S-glutathionyl-2-4-dinitrobenzene [extracellular space]. Resistance-Nodulation-Cell Division (RND) TCDB:2.A.60.1.14, encoded by SLCO1A2. PMID 11076394, 11076396, 14579113. Closed in the default model.
- Bicarbonate [cytosol] + mono(glucosyluronic acid)bilirubin(2-) [extracellular space] ⇌ Bicarbonate [extracellular space] + mono(glucosyluronic acid)bilirubin(2-) [cytosol]. bilirubin monoglucuronide transport via bicarbonate countertransport, encoded by (SLCO1B1) or (SLCO1B3). PMID 10358072, 12507753, 9334206.
- H2O [cytosol] + ATP [cytosol] + mono(glucosyluronic acid)bilirubin(2-) [cytosol] → ADP [cytosol] + H+ [cytosol] + phosphate [cytosol] + mono(glucosyluronic acid)bilirubin(2-) [extracellular space]. bilirubin monoglucuronide transport MDR, encoded by ABCC1.
- Bicarbonate [cytosol] + mono(glucosyluronic acid)bilirubin(2-) [extracellular space] + Reduced glutathione [cytosol] ⇌ Bicarbonate [extracellular space] + mono(glucosyluronic acid)bilirubin(2-) [cytosol] + Reduced glutathione [extracellular space]. Resistance-Nodulation-Cell Division (RND) TCDB:2.A.60.1.5, encoded by SLCO1B1. PMID 11076394, 11076396, 14579113.
- mono(glucosyluronic acid)bilirubin(2-) [extracellular space] ⇌ mono(glucosyluronic acid)bilirubin(2-) [cytosol]. Organic anion transporter 5 Utilized transport, encoded by SLC22A10. PMID 11023036, 12739169, 12856180, 12883891, 1554704, 18021224, 4553030, 793184, 8725559, 8781017.
- Bicarbonate [cytosol] + Reduced glutathione [cytosol] + glycocholate [extracellular space] ⇌ Bicarbonate [extracellular space] + Reduced glutathione [extracellular space] + glycocholate [cytosol]. Resistance-Nodulation-Cell Division (RND) TCDB:2.A.60.1.14, encoded by SLCO1A2. PMID 11076394, 11076396, 14579113.
- Bicarbonate [cytosol] + glycocholate [extracellular space] ⇌ Bicarbonate [extracellular space] + glycocholate [cytosol]. glycocholate transport via bicarbonate countertransport, encoded by (SLCO1A2) or (SLCO1B3) or (SLCO1B1). PMID 12507753, 9007731, 9334206.
- H2O [cytosol] + ATP [cytosol] + glycocholate [cytosol] → ADP [cytosol] + H+ [cytosol] + phosphate [cytosol] + glycocholate [extracellular space]. ABC bile acid transporter, encoded by ABCC3 or ABCB11 or ABCC3 or ABCC3 or ABCC11. PMID 9738950, 9806540, 9813153. for bile acid secretion into bile NJ
- 2 Sodium [extracellular space] + glycocholate [extracellular space] → 2 Sodium [cytosol] + glycocholate [cytosol]. glycocholate transport via sodium cotransport, encoded by (SLC10A1) or (SLC10A2). PMID 12851823, 7592981, 8132774, 9109432. electrogenic uptake NJ
- glycocholate [extracellular space] ⇌ glycocholate [cytosol]. bile acid intracellular transport, no gene assigned. unknown mechanism, however bile acids need to be secreted out of the cell NJ
- glycocholate [extracellular space] + Lepidimoide [extracellular space] → glycocholate [cytosol] + Lepidimoide [cytosol]. Na(+)/bile acid cotransporter Active transport, encoded by SLC10A1. PMID 15975683. Closed in the default model.
- Sodium [extracellular space] + glycocholate [extracellular space] → Sodium [cytosol] + glycocholate [cytosol]. Glycoside-Pentoside-Hexuronide (GPH):Cation Symporter TCDB:2.A.28.1.1, encoded by SLC10A1. PMID 15297262.
- Bicarbonate [cytosol] + glycocholate [extracellular space] + S-glutathionyl-ethacrynic-acid [cytosol] → Bicarbonate [extracellular space] + glycocholate [cytosol] + S-glutathionyl-ethacrynic-acid [extracellular space]. Resistance-Nodulation-Cell Division (RND) TCDB:2.A.60.1.14, encoded by SLCO1A2. PMID 11076394, 11076396, 14579113. Closed in the default model.
- Bicarbonate [extracellular space] + histamium [cytosol] + S-glutathionyl-ethacrynic-acid [extracellular space] → Bicarbonate [cytosol] + histamium [extracellular space] + S-glutathionyl-ethacrynic-acid [cytosol]. Resistance-Nodulation-Cell Division (RND) TCDB:2.A.60.1.14, encoded by SLCO1A2. PMID 14579113. Closed in the default model.
- H2O [cytosol] + ATP [cytosol] + S-glutathionyl-ethacrynic-acid [cytosol] → ADP [cytosol] + 2 H+ [cytosol] + phosphate [cytosol] + S-glutathionyl-ethacrynic-acid [extracellular space]. ATP-binding Cassette (ABC) TCDB:3.A.1.208.15, encoded by ABCC5. PMID 16858612. Closed in the default model.
- Bicarbonate [extracellular space] + Norepinephrine [cytosol] + S-glutathionyl-ethacrynic-acid [extracellular space] → Bicarbonate [cytosol] + Norepinephrine [extracellular space] + S-glutathionyl-ethacrynic-acid [cytosol]. Resistance-Nodulation-Cell Division (RND) TCDB:2.A.60.1.14, encoded by SLCO1A2. PMID 14579113. Closed in the default model.
- Bicarbonate [cytosol] + Cholate [extracellular space] + S-glutathionyl-ethacrynic-acid [cytosol] → Bicarbonate [extracellular space] + Cholate [cytosol] + S-glutathionyl-ethacrynic-acid [extracellular space]. Resistance-Nodulation-Cell Division (RND) TCDB:2.A.60.1.14, encoded by SLCO1A2. PMID 11076394, 11076396, 14579113. Closed in the default model.
- Bicarbonate [extracellular space] + serotonin(1+) [cytosol] + S-glutathionyl-ethacrynic-acid [extracellular space] → Bicarbonate [cytosol] + serotonin(1+) [extracellular space] + S-glutathionyl-ethacrynic-acid [cytosol]. Resistance-Nodulation-Cell Division (RND) TCDB:2.A.60.1.14, encoded by SLCO1A2. PMID 14579113. Closed in the default model.
- Bicarbonate [cytosol] + chenodeoxycholate [extracellular space] + S-glutathionyl-ethacrynic-acid [cytosol] → Bicarbonate [extracellular space] + chenodeoxycholate [cytosol] + S-glutathionyl-ethacrynic-acid [extracellular space]. Resistance-Nodulation-Cell Division (RND) TCDB:2.A.60.1.14, encoded by SLCO1A2. PMID 11076394, 11076396, 14579113. Closed in the default model.
- Bicarbonate [extracellular space] + acetylcholine [cytosol] + S-glutathionyl-ethacrynic-acid [extracellular space] → Bicarbonate [cytosol] + acetylcholine [extracellular space] + S-glutathionyl-ethacrynic-acid [cytosol]. Resistance-Nodulation-Cell Division (RND) TCDB:2.A.60.1.14, encoded by SLCO1A2. PMID 14579113. Closed in the default model.
- Bicarbonate [cytosol] + taurocholate [extracellular space] + S-glutathionyl-ethacrynic-acid [cytosol] → Bicarbonate [extracellular space] + taurocholate [cytosol] + S-glutathionyl-ethacrynic-acid [extracellular space]. Resistance-Nodulation-Cell Division (RND) TCDB:2.A.60.1.14, encoded by SLCO1A2. PMID 11076394, 11076396, 14579113. Closed in the default model.
- Bicarbonate [extracellular space] + dopaminium(1+) [cytosol] + S-glutathionyl-ethacrynic-acid [extracellular space] → Bicarbonate [cytosol] + dopaminium(1+) [extracellular space] + S-glutathionyl-ethacrynic-acid [cytosol]. Resistance-Nodulation-Cell Division (RND) TCDB:2.A.60.1.14, encoded by SLCO1A2. PMID 14579113. Closed in the default model.
- Bicarbonate [cytosol] + taurochenodeoxycholate [extracellular space] + S-glutathionyl-ethacrynic-acid [cytosol] → Bicarbonate [extracellular space] + taurochenodeoxycholate [cytosol] + S-glutathionyl-ethacrynic-acid [extracellular space]. Resistance-Nodulation-Cell Division (RND) TCDB:2.A.60.1.14, encoded by SLCO1A2. PMID 11076394, 11076396, 14579113. Closed in the default model.
- Bicarbonate [cytosol] + bilirubin(2-) [extracellular space] ⇌ Bicarbonate [extracellular space] + bilirubin(2-) [cytosol]. bilirubin transport via bicarbonate countertransport, encoded by SLCO1B1. PMID 10358072, 12507753, 9334206.
- Bicarbonate [cytosol] + bilirubin(2-) [extracellular space] + Reduced glutathione [cytosol] ⇌ Bicarbonate [extracellular space] + bilirubin(2-) [cytosol] + Reduced glutathione [extracellular space]. Resistance-Nodulation-Cell Division (RND) TCDB:2.A.60.1.14, encoded by SLCO1A2. PMID 11076394, 11076396, 14579113.
- Bicarbonate [cytosol] + Reduced glutathione [cytosol] + taurocholate [extracellular space] ⇌ Bicarbonate [extracellular space] + Reduced glutathione [extracellular space] + taurocholate [cytosol]. Resistance-Nodulation-Cell Division (RND) TCDB:2.A.60.1.14, encoded by SLCO1A2. PMID 11076394, 11076396, 14579113.
- Bicarbonate [cytosol] + Reduced glutathione [cytosol] + taurochenodeoxycholate [extracellular space] ⇌ Bicarbonate [extracellular space] + Reduced glutathione [extracellular space] + taurochenodeoxycholate [cytosol]. Resistance-Nodulation-Cell Division (RND) TCDB:2.A.60.1.14, encoded by SLCO1A2. PMID 11076394, 11076396, 14579113.
- Bicarbonate [cytosol] + Reduced glutathione [cytosol] + lithocholate [extracellular space] ⇌ Bicarbonate [extracellular space] + Reduced glutathione [extracellular space] + lithocholate [cytosol]. Resistance-Nodulation-Cell Division (RND) TCDB:2.A.60.1.14, encoded by SLCO1A2. PMID 11076394, 11076396, 14579113.